Relations of Homo sapiens LAMA5-AS1 in Comparative Toxicogenomics Database, through Pathway Commons

LAMA5-AS1 is affected by propofol [PMID 35238236].